Pathway figure: Factors produced in the obese breast microenvironment contribute to the growth of breast cancer
Paper: Obese Adipose Tissue as a Driver of Breast Cancer Growth and Development: Update and Emerging Evidence. Priya Bhardwaj, et al. Front Oncol. 2021;11:638918. PMC8042134, F3
Automatic matches of the figure's words to Homo sapiens gene names (unchecked): TNF, IL6R, JAK2, MTOR, STAT3

Caption: Factors produced in the obese breast microenvironment contribute to the growth of breast cancer. Obesity-induced changes to breast adipose tissue results in increased secretion of inflammatory mediators (e.g. PGE2, TNF, IL-6) and estradiol along with altered adipokine production. These factors act in a paracrine manner on breast tumor cells growing within this milieu to increase proliferation and decrease apoptosis. For example, PGE2 signals through EP receptors on tumor cells to activate PKA, which, in turn, stimulates CREB translocation to the nucleus and transcription of genes that promote cell growth. PGE2 also activates the PI3K pathway resulting in inhibition of FOXO1 and activation of mTOR via AKT, netting a decrease in apoptosis and increase in protein synthesis, a necessary precursor of cell growth. Both AKT and TNF signaling activate IKK leading to expression and translocation of transcription factor NFκB to the nucleus. IL-6 and leptin bind their respective receptors to activate JAK2/STAT3 signaling which promotes nuclear transcription of programs that enhance cell proliferation. Leptin also activates MAPK signaling which can lead to ligand-independent activation of the estrogen receptor (ER). Ligand-dependent (through binding of estradiol) or ligand-independent activation of ER causes receptor dimerization and binding to estrogen response elements (ERE) on target genes. Adiponectin signals through its receptor to activate AMPK signaling resulting in downstream inhibition of mTOR, which decreases proliferation. This inhibitory effect on cell proliferation is diminished in obesity due to decreased adiponectin production by obese breast adipose tissue.
